Organism: Homo sapiens

Regulation collected from pathway and interaction resources:
AR (Androgen receptor) regulates transcription of [this gene product] [HTRIdb; PMID 20610535]
FOXP3 (Forkhead box protein P3) regulates transcription of [this gene product] [HTRIdb; PMID 20554955]

Intercellular roles and location: transmembrane, transmembrane predicted

Target: SMCO2
Identifier: A6NFE2
Protein name: Single-pass membrane and coiled-coil domain-containing protein 2